# ArsR3 regulon

Organism: Desulfovibrio vulgaris str. Miyazaki F
Source: RegPrecise 3
Regulator type: Transcription factor
Regulation mode: repressor
Size: 3 genes in 2 operons
Method: comparative genomics reconstruction; positions are relative to the first gene's start codon

Regulated operons:
- arsD-arsA. Site: CAGTACAACAAGCATTGGCGTG at -65 (score 5.7). Genes: arsD (DvMF_2391): Arsenical resistance operon trans-acting repressor ArsD; arsA (DvMF_2390): arsenite-activated ATPase ArsA.
- arsR3. Site: CAGTTCAACATTCGTTGTATTA at -29 (score 6.6). Genes: arsR3 (DvMF_2392): putative transcriptional regulator, ArsR family.

Biological process: Arsenic resistance
Regulator family: ArsR
Regulator locus tag: DvMF_2392
Regulog: ArsR3 - Desulfovibrionales
